Ligand: insulin-like growth factor binding protein 3 (IGFBP3)
Organism: Homo sapiens

Receptors in cell-cell communication lists:
- xxx: listed by Kirouac 2010